A lipid-related gene of Drosophila melanogaster (LIPID MAPS Proteome Database).

GO function: structural molecule activity (IEA)
GO process: axon cargo transport (IMP); cytoplasmic microtubule organization (IMP); defense response to Gram-negative bacterium (IMP); neuromuscular junction development (IMP); neurotransmitter secretion (NAS); phosphatidylinositol metabolic process (IMP); synapse maturation (IMP); synaptic vesicle priming (NAS)
GO component: endomembrane system (IDA); endoplasmic reticulum (IDA); extracellular space (IDA); lipid particle (IDA); plasma membrane (IDA); synaptic vesicle (NAS)
Domains: MSP domain; PapD-like; Vesicle-associated membrane-protein-associated protein

Together, these records describe Vap-33A, VAMP-associated protein of 33kDa ortholog A (Drosophila melanogaster).